Transcription factor: HDAC1 (histone deacetylase 1)
Species: Homo sapiens
Database: OmniPath curated transcription factor targets

Targets, with the resources that list them (72):
- EIF2AK1 (eukaryotic translation initiation factor 2 alpha kinase 1): CollecTRI, TRRUST; PMID 19133234
- HLA-DRA (major histocompatibility complex, class II, DR alpha): CollecTRI, TRRUST; PMID 11533238
- TERT (telomerase reverse transcriptase): CollecTRI, TRRUST; PMID 19587703
- NFKB1 (nuclear factor kappa B subunit 1): CollecTRI, TRRUST; PMID 24448807
- E2F1 (E2F transcription factor 1): CollecTRI, TRRUST; PMID 9724731
- ICAM1 (intercellular adhesion molecule 1): CollecTRI, TRRUST; PMID 12490396
- RECQL4 (RecQ like helicase 4): CollecTRI, TRRUST; PMID 15674334
- MMP9 (matrix metallopeptidase 9): CollecTRI, TRRUST; PMID 22879913
- COL1A2 (collagen type I alpha 2 chain): CollecTRI, TRRUST; PMID 16464847, 24058639
- RARB (retinoic acid receptor beta): CollecTRI, TRRUST; PMID 14731134
- EGR1 (early growth response 1): CollecTRI, SIGNOR, TRRUST; PMID 21983014
- SP1 (Sp1 transcription factor): CollecTRI, TRRUST; PMID 21636851
- RELN (reelin): CollecTRI, SIGNOR, TRRUST; PMID 19029285
- HSPA5 (heat shock protein family A (Hsp70) member 5): CollecTRI, SIGNOR, TRRUST; PMID 19417144
- TP53 (tumor protein p53): CollecTRI, TRRUST; PMID 15130752
- CDKN1A (cyclin dependent kinase inhibitor 1A): CollecTRI, TRRUST; PMID 12665570, 15130752, 16287849, 17172847, 18210215, 19182791
- RUNX3 (RUNX family transcription factor 3): CollecTRI, TRRUST; PMID 18430739, 18850007, 22274925
- MMP28 (matrix metallopeptidase 28): CollecTRI, TRRUST; PMID 20144149
- TNFRSF10A (TNF receptor superfamily member 10a): CollecTRI, TRRUST; PMID 18408217
- ABCB1 (ATP binding cassette subfamily B member 1): CollecTRI, SIGNOR, TRRUST; PMID 19435809, 20037778
- MICA (MHC class I polypeptide-related sequence A): CollecTRI, TRRUST; PMID 17625602
- FOS (Fos proto-oncogene, AP-1 transcription factor subunit): CollecTRI, KEGG, TRRUST; PMID 17056544
- PCNA (proliferating cell nuclear antigen): CollecTRI, TRRUST; PMID 18691180, 9650586
- BRCA2 (BRCA2 DNA repair associated): CollecTRI, TRRUST; PMID 18765668
- CCND2 (cyclin D2): CollecTRI, TRRUST; PMID 11511535
- RGS10 (regulator of G protein signaling 10): CollecTRI, TRRUST; PMID 24475290
- IGFBP3 (insulin like growth factor binding protein 3): CollecTRI, TRRUST; PMID 12200149
- SMAD7 (SMAD family member 7): CollecTRI, TRRUST; PMID 24369345
- CDKN2A (cyclin dependent kinase inhibitor 2A): CollecTRI, TRRUST; PMID 23455154
- MICB (MHC class I polypeptide-related sequence B): CollecTRI, TRRUST; PMID 17625602
- CD44 (CD44 molecule (IN blood group)): CollecTRI, TRRUST; PMID 18372343
- TXNIP (thioredoxin interacting protein): CollecTRI, TRRUST; PMID 19351825
- SERPINB5 (serpin family B member 5): CollecTRI, GOA, SIGNOR, TRRUST; PMID 10709100, 18247378, 23770133
- STAT3 (signal transducer and activator of transcription 3): CollecTRI, TRRUST; PMID 18611949
- CLDN7 (claudin 7): CollecTRI, SIGNOR, TRRUST; PMID 19277896
- EPCAM (epithelial cell adhesion molecule): CollecTRI, TRRUST; PMID 20940408
- KLF4 (KLF transcription factor 4): CollecTRI, TRRUST; PMID 15051827
- CEBPA (CCAAT enhancer binding protein alpha): CollecTRI, SIGNOR, TFactS; PMID 16431920
- BIRC5 (baculoviral IAP repeat containing 5): CollecTRI, TRRUST; PMID 17124180
- SPP1 (secreted phosphoprotein 1): CollecTRI, TRRUST; PMID 20609221, 22422937
- AR (androgen receptor): CollecTRI, TRRUST; PMID 11971970
- PHB1 (prohibitin 1): CollecTRI, TRRUST; PMID 21152868
- IL2 (interleukin 2): CollecTRI, TRRUST; PMID 17056544
- EGFR (epidermal growth factor receptor): CollecTRI, TRRUST; PMID 22025675
- ESR1 (estrogen receptor 1): CollecTRI, SIGNOR, TRRUST; PMID 18316616, 20101232, 21655924, 23242655
- POU5F1 (POU class 5 homeobox 1): CollecTRI, TRRUST; PMID 22867868
- NOS3 (nitric oxide synthase 3): CollecTRI, TRRUST; PMID 22848708
- DNMT1 (DNA methyltransferase 1): CollecTRI, SIGNOR, TRRUST; PMID 23242655
- RECK (reversion inducing cysteine rich protein with kazal motifs): CollecTRI, TRRUST; PMID 16377629, 20442303
- SFRP1 (secreted frizzled related protein 1): CollecTRI, TRRUST; PMID 23770846
- BAMBI (BMP and activin membrane bound inhibitor): CollecTRI, TRRUST; PMID 24448807
- SNAI2 (snail family transcriptional repressor 2): CollecTRI, SIGNOR, TRRUST; PMID 18588516
- MGMT (O-6-methylguanine-DNA methyltransferase): CollecTRI, TRRUST; PMID 18555750
- GAD1 (glutamate decarboxylase 1): CollecTRI, SIGNOR, TRRUST; PMID 19029285
- CDH1 (cadherin 1): CollecTRI, TRRUST; PMID 18794357, 19182791, 20580679, 21184735, 21685935, 24424621
- ALOX15 (arachidonate 15-lipoxygenase): CollecTRI, TRRUST; PMID 19198625
- CXCL8 (C-X-C motif chemokine ligand 8): CollecTRI, TRRUST; PMID 11564889
- PSIP1 (PC4 and SRSF1 interacting protein 1): CollecTRI, TRRUST; PMID 23386123
- APOC3 (apolipoprotein C3): CollecTRI, TRRUST; PMID 20516075
- GRIN2B (glutamate ionotropic receptor NMDA type subunit 2B): CollecTRI, TRRUST; PMID 19081374
- PTGS2 (prostaglandin-endoperoxide synthase 2): CollecTRI, TRRUST; PMID 17395887
- TJP1 (tight junction protein 1): CollecTRI, TRRUST; PMID 20580679
- CD1D (CD1d molecule): CollecTRI, TRRUST; PMID 22419072
- BIRC3 (baculoviral IAP repeat containing 3): CollecTRI, TRRUST; PMID 17000776
- CCND1 (cyclin D1): CollecTRI, TRRUST; PMID 20049841, 20821348
- CYP3A4 (cytochrome P450 family 3 subfamily A member 4): CollecTRI, TRRUST; PMID 21996064
- DEFB1 (defensin beta 1): CollecTRI, TRRUST; PMID 23185513
- CD82 (CD82 molecule): CollecTRI, TRRUST; PMID 19182791
- BCL2A1 (BCL2 related protein A1): CollecTRI, TRRUST; PMID 17000776
- TFF1 (trefoil factor 1): CollecTRI, TRRUST; PMID 19581286
- HMGCS1 (3-hydroxy-3-methylglutaryl-CoA synthase 1): CollecTRI, TRRUST; PMID 12626711
- RHOB (ras homolog family member B): CollecTRI, TRRUST; PMID 13679859
